MNXR109505: styrene cis-glycol:NAD+ oxidoreductase

Reaction: NADH (MNXM10) + H(+) (MNXM1) + 3-Vinylcatechol (MNXM6850) = cis-3-ethenylcyclohexa-3,5-diene-1,2-diol (MNXM733765) + NAD(+) (MNXM8)
Mass and charge balanced.
Compounds:
- NADH (MNXM10; chebi:57945), C21H27N7O14P2, charge -2, SMILES NC(=O)C1=CN([C@@H]2O[C@H](COP(=O)([O-])OP(=O)([O-])OC[C@H]3O[C@@H](N4C=NC5=C4N=CN=C5N)[C@H](O)[C@@H]3O)[C@@H](O)[C@H]2O)C=CC1
- H(+) (MNXM1; mnx:PROTON), H, charge 1, SMILES [H+]
- 3-Vinylcatechol (MNXM6850; keggC:C07085), C8H8O2, charge 0, SMILES C=CC1=C(O)C(O)=CC=C1
- cis-3-ethenylcyclohexa-3,5-diene-1,2-diol (MNXM733765; chebi:28980), C8H10O2, charge 0, SMILES C=CC1=CC=CC(O)C1O
- NAD(+) (MNXM8; chebi:57540), C21H26N7O14P2, charge -1, SMILES NC(=O)C1=CC=C[N+]([C@@H]2O[C@H](COP(=O)([O-])OP(=O)([O-])OC[C@H]3O[C@@H](N4C=NC5=C4N=CN=C5N)[C@H](O)[C@@H]3O)[C@@H](O)[C@H]2O)=C1
EC numbers: 1.3.1.19 (cis-1,2-dihydrobenzene-1,2-diol dehydrogenase)

The same reaction in each source database:
- KEGG R05354 (styrene cis-glycol:NAD+ oxidoreductase): Styrene-cis-2,3-dihydrodiol + NAD+ <=> 3-Vinylcatechol + NADH + H+
- ModelSEED rxn03655 (R05354; styrene cis-glycol:NAD+ oxidoreductase): NAD + Styrene cis-glycol = NADH + H+ + 3-Vinylcatechol
